uncharacterized protein
KEGG ortholog K05967

Functional classification
  KEGG Orthology (KO) > Not Included in Pathway or Brite > Poorly characterized > Function unknown

Genes in model organisms
  Bacillus subtilis subsp. subtilis 168: yqfW

Cross-references
  COG: COG5663
